# Melarsomine (INN)
KEGG drug D08168

## Properties
- Formula: C13H21AsN8S2
- Exact mass: 428.0547
- Mol weight: 428.42

## Efficacy
- Antiparasitic (veterinary)

## Comment
- veterinary medicine

## Cross-references
- CAS: 128470-15-5
- PubChem: 96024858
- NIKKAJI: J585.046K
